Organism: Homo sapiens
Source: TCDB, family

Members (5):
MPZ, PDCD1, SCN1B, SCN2B, SCN4B

Category: Na+ Channel Auxiliary Subunit β1-β4 (SCA-β)